HssR - Staphylococcaceae
Staphylococcaceae, RegPrecise 3

Biological process: Heme efflux
Effector: HssS, sensor histidine kinase (heme)
Regulator family: OmpR
Regulator type: Transcription factor
Regulation mode: activator
Genomes: Staphylococcus aureus subsp. aureus N315 (2 genes); Staphylococcus epidermidis ATCC 12228 (2 genes); Staphylococcus haemolyticus JCSC1435 (2 genes); Staphylococcus saprophyticus subsp. saprophyticus ATCC 15305 (2 genes); Staphylococcus carnosus subsp. carnosus TM300 (2 genes); Macrococcus caseolyticus JCSC5402 (2 genes); Staphylococcus capitis SK14 (2 genes)
Most common sites: GTTCATATT-(2)-GTTCATATT, GTTCATATT-(2)-GTTCACATT, GTTCATATT-(2)-GTTCATAAT, GTTCATATT-(2)-GTTCATATA

Regulated gene orthologs, most conserved first:
- hrtB (heme ABC transporter, permease protein): 7 of 7 genomes (SA2150, SE1940, SH0698, SSP0542, Sca_1862, MCCL_0087, STACA0001_1124)
- hrtA (heme ABC transporter, ATP-binding protein): 7 of 7 genomes (SA2149, SE1939, SH0699, SSP0543, Sca_1861, MCCL_0086, STACA0001_1125)
